NEUROD2 (neuronal differentiation 2)
Homo sapiens, HTRIdb

Content: experimentally verified transcription factor binding to human genes, grouped by technique and paper

Chromatin Immunoprecipitation, PMID 19340300 (1):
- CDKN2A (cyclin dependent kinase inhibitor 2A)
